Pathway figure: Interplay between viruses and host mRNA degradation
Paper: Interplay between viruses and host mRNA degradation. Krishna Narayanan, et al. Biochim Biophys Acta. ;1829(0):732-741. PMC3632658, F1
Automatic matches of the figure's words to Homo sapiens gene names (unchecked): PARN, LSM3, LSM4, LSM7, LSM2, LSM6, LSM5, LSM1, DCP2, DCPS, MGP, XRN1, RNASEL, LZTR1

Caption: A) A majority of cellular mRNAs are degraded by the deadenylation-dependent decay pathway. The cellular deadenylase complexes, CCR4-NOT, PARN or PAN2-PAN3 removes the poly(A) tail and subsequently, the body of the deadenylated mRNA is degraded by 5’-3’ or 3’-5’ decay mechanisms. In the 5’-3’ decay pathway, the Lsm1-7 protein complex binds to the 3’-end of the deadenylated mRNA and stimulates decapping by the DCP1-DCP2 enzyme complex that generates a monophosphorylated 5’-end. Following decapping, the mRNA body is degraded by the action of the 5’-3 exoribonuclease, XRN1. Most of the proteins involved in the 5’-3’ decay pathway are localized in P bodies. The 3’-5’ decay of the deadenylated mRNA is catalyzed by the 3’-5’ exoribonucleolytic activity of the exosome followed by the removal of the cap structure by the scavenger decapping enzyme, DCPS. B) The endonuclease-mediated decay pathway triggers the degradation of some mRNAs, including those recognized by cellular mRNA surveillance and stress response pathways like NMD, NGD, RNase L and IRE1. The decay is initiated by an endonuclease cleavage event followed by the digestion of the resulting unprotected fragments by exosome and XRN1. The figure is adapted from Fig. 1 in reference . Selected examples of viral proteins that interfere with the cellular mRNA decay machinery are provided. See text for details. * denotes that the SARS-CoV nsp1-induced endonuclease activity could be host-encoded.
